ModelSEED biochemistry: compounds

alpha-D-Man-(1->2)-alpha-D-Man-(1->2)-alpha-D-Man-(1->3)-alpha-D-Man-(1->3)-[alpha-D-Man-(1->2)-alpha-D-Man-(1->2)-alpha-D-Man-(1->3)-alpha-D-Man-(1->3)]n-alpha-D-Man-(1->3)-alpha-D-Man-(1->3)-alpha-D-GlcNAc-diphospho-ditrans,octacis-undecaprenol (cpd31329): formula C123H203NO62P2, charge -2; KEGG C20761; reaction: ATP + alpha-D-Man-(1->2)-alpha-D-Man-(1->2)-alpha-D-Man-(1->3)-alpha-D-Man-(1->3)-[alpha-D-Man-(1->2)-alpha-D-Man-(1->2)-alpha-D-Man-(1->3)-alpha-D-Man-(1->3)]n-alpha-D-Man-(1->3)-alpha-D-Man-(1->3)-alpha-D-GlcNAc-diphospho-ditrans,octacis-undecaprenol <=> ADP + H+ + 3-O-Phospho-alpha-D-Man-(1->2)-alpha-D-Man-(1->2)-alpha-D-Man-(1->3)-alpha-D-Man-(1->3)-[alpha-D-Man-(1->2)-alpha-D-Man-(1->2)-alpha-D-Man-(1->3)-alpha-D-Man-(1->3)]n-alpha-D-Man-(1->3)-alpha-D-Man-(1->3)-alpha-D-GlcNAc-diphospho-ditrans,octacis-undecaprenol (rxn40403)
3-O-Methylphospho-alpha-D-Man-(1->2)-alpha-D-Man-(1->2)-alpha-D-Man-(1->3)-alpha-D-Man-(1->3)-[alpha-D-Man-(1->2)-alpha-D-Man-(1->2)-alpha-D-Man-(1->3)-alpha-D-Man-(1->3)]n-alpha-D-Man-(1->3)-alpha-D-Man-(1->3)-alpha-D-GlcNAc-diphospho-ditrans,octacis-undecaprenol (cpd31331): formula C124H205NO65P3, charge -3; KEGG C20763; reaction: S-Adenosyl-L-methionine + 3-O-Phospho-alpha-D-Man-(1->2)-alpha-D-Man-(1->2)-alpha-D-Man-(1->3)-alpha-D-Man-(1->3)-[alpha-D-Man-(1->2)-alpha-D-Man-(1->2)-alpha-D-Man-(1->3)-alpha-D-Man-(1->3)]n-alpha-D-Man-(1->3)-alpha-D-Man-(1->3)-alpha-D-GlcNAc-diphospho-ditrans,octacis-undecaprenol <=> S-Adenosyl-homocysteine + 3-O-Methylphospho-alpha-D-Man-(1->2)-alpha-D-Man-(1->2)-alpha-D-Man-(1->3)-alpha-D-Man-(1->3)-[alpha-D-Man-(1->2)-alpha-D-Man-(1->2)-alpha-D-Man-(1->3)-alpha-D-Man-(1->3)]n-alpha-D-Man-(1->3)-alpha-D-Man-(1->3)-alpha-D-GlcNAc-diphospho-ditrans,octacis-undecaprenol (rxn40404)
N-Methylpavine (cpd31336): formula C21H26NO4, charge 1, mass 355.1784; SMILES COc1cc2c(cc1OC)C1Cc3cc(OC)c(OC)cc3C(C2)[NH+]1C; InChIKey QEOWCPFWLCIQSL-UHFFFAOYSA-O; synonyms 2,3,8,9-tetramethoxy-13-methyl-5,6,11,12-tetrahydro-5,11-epiminodibenzo[a,e][8]annulenium; argemonine; KEGG C20770; MetaCyc CPD-16446; ChEBI 76922; reaction: S-Adenosyl-L-methionine + (+/-)-Pavine <=> S-Adenosyl-homocysteine + H+ + N-Methylpavine (rxn40422)
(+/-)-Pavine (cpd31337): formula C20H24NO4, charge 1, mass 341.1627; SMILES COc1cc2c(cc1OC)C1Cc3cc(OC)c(OC)cc3C(C2)[NH2+]1; InChIKey SRSPZLZVGPJHJH-UHFFFAOYSA-O; synonyms ((+/-))-pavine; (+-)-pavine; (5RS,11RS)-2,3,8,9-tetramethoxy-5,6,11,12-tetrahydro-5,11-epiminodibenzo[a,e][8]annulene; 2,3,8,9-tetramethoxy-5,6,11,12-tetrahydro-5,11-epiminodibenzo[a,e][8]annulene; 2,3,8,9-tetramethoxy-5,6,11,12-tetrahydro-5,11-epiminodibenzo[a,e][8]annulenium; pavine; KEGG C20771; MetaCyc CPD-16445; ChEBI 76921; reaction: S-Adenosyl-L-methionine + (+/-)-Pavine <=> S-Adenosyl-homocysteine + H+ + N-Methylpavine (rxn40422)
Gypenoside LXXV (cpd31342): formula C42H72O13, charge 0, mass 784.4973; SMILES CC(C)=CCCC(C)(O[C@@H]1O[C@H](CO[C@@H]2O[C@H](CO)[C@@H](O)[C@H](O)[C@H]2O)[C@@H](O)[C@H](O)[C@H]1O)[C@H]1CC[C@]2(C)[C@@H]1[C@H](O)C[C@@H]1[C@@]3(C)CC[C@H](O)C(C)(C)[C@@H]3CC[C@]12C; InChIKey YIYRCZFIJNGYOG-QINBLQPGSA-N; synonyms Ginsenoside LXXV; KEGG C20777
Ginsenoside F2 (cpd31343): formula C42H72O13, charge 0, mass 784.4973; SMILES CC(C)=CCCC(C)(O[C@@H]1O[C@H](CO)[C@@H](O)[C@H](O)[C@H]1O)[C@H]1CC[C@]2(C)[C@@H]1[C@H](O)C[C@@H]1[C@@]3(C)CC[C@H](O[C@@H]4O[C@H](CO)[C@@H](O)[C@H](O)[C@H]4O)C(C)(C)[C@@H]3CC[C@]12C; InChIKey SWIROVJVGRGSPO-JBVRGBGGSA-N; KEGG C20779
Eleutheroside A (cpd31346): formula C35H60O6, charge 0, mass 576.439; SMILES CC[C@H](CC[C@@H](C)[C@H]1CC[C@H]2[C@@H]3CC=C4C[C@@H](O[C@@H]5O[C@H](CO)[C@@H](O)[C@H](O)[C@H]5O)CC[C@]4(C)[C@H]3CC[C@]12C)C(C)C; InChIKey NPJICTMALKLTFW-OFUAXYCQSA-N; synonyms Sitogluside; beta-Sitosterol D-glucoside; KEGG C20785
Eleutheroside E (cpd31347): formula C34H46O18, charge 0, mass 742.2684; SMILES COc1cc([C@H]2OC[C@@H]3[C@@H]2CO[C@H]3c2cc(OC)c(O[C@@H]3O[C@H](CO)[C@@H](O)[C@H](O)[C@H]3O)c(OC)c2)cc(OC)c1O[C@@H]1O[C@H](CO)[C@@H](O)[C@H](O)[C@H]1O; InChIKey FFDULTAFAQRACT-JSGUJALWSA-N; KEGG C20786
Homocystine (cpd31349): formula C8H16N2O4S2, charge 0, mass 268.0551; SMILES [NH3+]C(CCSSCCC([NH3+])C(=O)[O-])C(=O)[O-]; InChIKey ZTVZLYBCZNMWCF-UHFFFAOYSA-N; KEGG C20788; reaction: 2 GSH + Homocystine <=> Oxidized glutathione + 2 Homocysteine (rxn39282)
3-Hydroxyoctanoate (cpd31352): formula C8H15O3, charge -1, mass 160.1099; SMILES CCCCCC(O)CC(=O)[O-]; InChIKey NDPLAKGOSZHTPH-UHFFFAOYSA-M; synonyms 3-Hydroxyoctanoic acid; KEGG C20793; MetaCyc CPD-21090
n-7 Unsaturated acyl-[acyl-carrier protein] (cpd31353): formula C12H21ORS, charge 0, mass 0.0; synonyms omega-7 Fatty acyl-[acyl-carrier protein]; KEGG C20794; reaction: cis-3-Decenoyl-[acyl-carrier protein] <=> n-7 Unsaturated acyl-[acyl-carrier protein] (rxn40450)
Penitrem C (cpd31354): formula C37H44ClNO4, charge 0, mass 601.2959; SMILES C=C1Cc2c(Cl)cc3[nH]c4c5c3c2[C@H]2[C@@H]1C[C@@H]2C(C)(C)O[C@H]5[C@@H]1CC[C@@]2(O)C3=C[C@@H](O)[C@@H](C(=C)C)O[C@H]3CC[C@]2(C)[C@@]41C; InChIKey BVVRIERIEDMORG-UWOVGSIKSA-N; KEGG C20795
N6-Dimethyladenine in rRNA (cpd31355): formula C22H30N5O19P3R2, charge -4, mass 0.0; synonyms rRNA containing N6-dimethyladenine; KEGG C20796; reaction: 2 S-Adenosyl-L-methionine + tRNA adenine <=> 2 S-Adenosyl-homocysteine + 2 H+ + N6-Dimethyladenine in rRNA (rxn40451)
2,3-Dihydroxypropane-1-sulfonate (cpd31356): formula C3H7O5S, charge -1, mass 156.0092; SMILES O=S(=O)([O-])CC(O)CO; InChIKey YPFUJZAAZJXMIP-UHFFFAOYSA-M; synonyms 2,3-dihydroxypropane 1-sulfonate; 2-3-dihydroxypropane-1-sulfonate; 3-Sulfopropanediol; 3-sulfopropanediol; KEGG C20797; MetaCyc 2-3-dihydroxypropane-1-sulfonate; ChEBI 77138; reaction: NAD + 2,3-Dihydroxypropane-1-sulfonate <=> NADH + H+ + 2-Hydroxy-3-oxopropane-1-sulfonate (rxn40453)
alpha-Longipinene (cpd31363): formula C15H24, charge 0, mass 204.1878; SMILES CC1=CC[C@@H]2[C@@H]3[C@H]1[C@]2(C)CCCC3(C)C; InChIKey HICYDYJTCDBHMZ-QVHKTLOISA-N; synonyms (+)-alpha-Longipinene; KEGG C20804; reaction: Farnesyldiphosphate <=> PPi + alpha-Longipinene (rxn40460)
2-Methyl-1-pyrroline (cpd31367): formula C5H9N, charge 0, mass 83.0735; SMILES CC1=NCCC1; InChIKey CTSZPNIMMLSKDV-UHFFFAOYSA-N; synonyms 2-MPN; 2-methyl-1-pyrroline(1+); 5-methyl-3,4-dihydro-2H-pyrrolium; KEGG C20808; MetaCyc CPD-16510; ChEBI 78220; reaction: NADP + (R)-2-Methylpyrrolidine <=> NADPH + 2 H+ + 2-Methyl-1-pyrroline (rxn40464)
(R)-2-Methylpyrrolidine (cpd31368): formula C5H12N, charge 1, mass 85.0891; SMILES C[C@@H]1CCC[NH2+]1; InChIKey RGHPCLZJAFCTIK-RXMQYKEDSA-O; synonyms (2R)-2-methylpyrrolidinium; (R)-2-MP; (R)-2-methylpyrrolidine(1+); KEGG C20809; MetaCyc CPD-16509; ChEBI 78222; reaction: NADP + (R)-2-Methylpyrrolidine <=> NADPH + 2 H+ + 2-Methyl-1-pyrroline (rxn40464)
(3S)-3-Amino-3-(3-chloro-4-hydroxyphenyl)propanoyl-[peptidyl-carrier protein SgcC2] (cpd31369): formula C9H10ClNO2RS, charge 1, mass 0.0; SMILES *SC(=O)C[C@H]([NH3+])c1ccc(O)c(Cl)c1; KEGG C20810; reaction: O2 + FADH2 + (3S)-3-Amino-3-(3-chloro-4-hydroxyphenyl)propanoyl-[peptidyl-carrier protein SgcC2] <=> H2O + FAD + 3-Amino-3-(5-chloro-3,4-dihydroxyphenyl)propanoyl-[pcp] (rxn40465)
MM 4550 (cpd31372): formula C13H14N2O9S2, charge -2, mass 408.0297; SMILES CC(=O)N/C=C/S(=O)C1=C(C(=O)[O-])N2C(=O)[C@@H]([C@H](C)OS(=O)(=O)[O-])[C@H]2C1; InChIKey OIUMWDNCAIKVGD-CMIIRVISSA-L; KEGG C20815; reaction: O2 + 2-Oxoglutarate + MM13902 => CO2 + Succinate + MM 4550 (rxn40473)
C20821 (cpd31378): formula C8H8NO3, charge -1, mass 167.0582; SMILES CC1C(=O)N2C(C(=O)[O-])=CCC12; InChIKey ASNMOVGFVCNQKX-UHFFFAOYSA-M; synonyms Carbapenem biosynthesis intermediate 6; KEGG C20821; reaction: OA-6129 A => Pantetheine + C20821 (rxn40479)
3-Nitrobenzanthrone (cpd31381): formula C17H9NO3, charge 0, mass 275.0582; SMILES O=C1c2ccccc2-c2ccc([N+](=O)[O-])c3cccc1c23; InChIKey QAJOWHGESRCVLY-UHFFFAOYSA-N; synonyms 3-Nitro-7H-benzo[d,e]anthracen-7-one; KEGG C20824
(Gal)2(GlcA)3(GlcNAc)3(Xyl)1(Ser)1 (cpd31384): KEGG G13062; reaction: UDP-N-acetylglucosamine + (Gal)2(GlcA)3(GlcNAc)2(Xyl)1(Ser)1 <=> UDP + (Gal)2(GlcA)3(GlcNAc)3(Xyl)1(Ser)1 (rxn40031)
Ile-His (cpd31385): formula C12H20N4O3, charge 0, mass 268.315; SMILES CC[C@H](C)[C@H]([NH3+])C(=O)N[C@@H](Cc1c[nH]cn1)C(=O)[O-]; InChIKey QNBYCZTZNOVDMI-HGNGGELXSA-N; synonyms L-isoleucyl-L-histidine; MetaCyc CPD-20359
6-deoxy-alpha-D-talose (cpd31386): formula C6H12O5, charge 0, mass 164.158; SMILES C[C@H]1O[C@H](O)[C@@H](O)[C@@H](O)[C@H]1O; InChIKey SHZGCJCMOBCMKK-URLGYRAOSA-N; MetaCyc CPD-15615
a-lxyl-PEN-1:5 (cpd31388): synonyms alpha-L-Xylp; MetaCyc A-LXYL-PEN-1:5
guanosine 3'-monophosphate 5'-triphosphate (cpd31389): formula C10H11N5O17P4, charge -6, mass 597.115; SMILES Nc1nc2c(ncn2[C@@H]2O[C@H](COP(=O)([O-])OP(=O)([O-])OP(=O)([O-])[O-])[C@@H](OP(=O)([O-])[O-])[C@H]2O)c(=O)[nH]1; InChIKey BNZARFMIWCTHFU-UUOKFMHZSA-H; synonyms guanosine 5'-triphosphate,3'-monophosphate; pppGp; MetaCyc CPD-15835
1-propyne (cpd31390): formula C3H4, charge 0, mass 40.065; SMILES C#CC; InChIKey MWWATHDPGQKSAR-UHFFFAOYSA-N; synonyms allylene; methyl acetylene; propyne; MetaCyc CPD-19558
PET (cpd31392): formula C20H16O9R2, charge 0; SMILES *OCCOC(=O)c1ccc(C(=O)OCCOC(=O)c2ccc(C(=O)O*)cc2)cc1; synonyms PET-P; PETE; PETP; Polyethylene_terephthalate; poly(ethylene terephthalate); polyethylene terephthalate; MetaCyc CPD-19188
3-butenylnitrile (cpd31395): formula C4H5N, charge 0, mass 67.09; SMILES C=CCC#N; InChIKey SJNALLRHIVGIBI-UHFFFAOYSA-N; synonyms 1-butene-4-nitrile; 1-propene-3-nitrile; 3-Butenonitrile; 3-butenenitrile; 3-cyano-1-propene; 3-cyanopropene; allylcyanide; allylnitrile; MetaCyc CPD-19505; ChEBI 183063; reaction: 2-propenyl-thiohydroximate-O-sulfate => Sulfate + S + 3-butenylnitrile (rxn44397)
3-geranylflaviolin (cpd31396): formula C20H21O5, charge -1, mass 342.391; SMILES CC(C)=CCC/C(C)=C/CC1=C([O-])C(=O)c2cc(O)cc(O)c2C1=O; InChIKey FWXGFZYOLNDRLJ-KPKJPENVSA-M; MetaCyc CPD-16657
2-hydroxycyclohepta-1,4,6-triene-1-carboxylate (cpd31397): formula C8H7O3, charge -1, mass 151.141; SMILES O=C([O-])C1=CC=CCCC1=O; InChIKey RSBORBPNBGMYSH-UHFFFAOYSA-M; MetaCyc CPD0-2559; reaction: H2O + 2-hydroxycyclohepta-1,4,6-triene-1-carboxyl-CoA <=> CoA + H+ + 2-hydroxycyclohepta-1,4,6-triene-1-carboxylate (rxn45018)
FK228 (cpd31398): formula C24H36N4O6S2, charge 0, mass 540.692; SMILES C/C=C1\NC(=O)[C@H]2CSSCC/C=C/[C@H](CC(=O)N[C@H](C(C)C)C(=O)N2)OC(=O)[C@H](C(C)C)NC1=O; InChIKey OHRURASPPZQGQM-GCCNXGTGSA-N; synonyms FR901228; romidepsin; MetaCyc CPD-18206
2-hydroxy-N-[2-[2-(1H-imidazol-5-yl)ethyl]-5-methyl-3-oxo-1,2-oxazolidin-4-yl]benzamide (cpd31399): formula C16H19N4O4, charge 1, mass 330.343; SMILES C[C@@H]1ON(CCc2c[nH]c[nH+]2)C(=O)[C@H]1NC(=O)c1ccccc1O; InChIKey XYEWTJQWOJBDBL-HZMBPMFUSA-O; synonyms pseudomonine; MetaCyc CPD-20999; reaction: pre-pseudomonine <=> 2-hydroxy-N-[2-[2-(1H-imidazol-5-yl)ethyl]-5-methyl-3-oxo-1,2-oxazolidin-4-yl]benzamide (rxn46753)
3,5,7-trihydroxy-2-(4-hydroxy-3-methoxyphenyl)chromenium (cpd31400): formula C16H11O6, charge -1, mass 299.259; SMILES COc1cc(-c2[o+]c3cc(O)cc([O-])c3cc2[O-])ccc1O; InChIKey XFDQJKDGGOEYPI-UHFFFAOYSA-M; synonyms 7-hydroxy-2-(4-hydroxy-3-methoxyphenyl)-1-benzopyran-1-ium-3,5-bis(olate); 7-hydroxy-2-(4-hydroxy-3-methoxyphenyl)chromenium-3,5-bis(olate); MetaCyc CPD-15052; ChEBI 144779; reaction: UDP-glucose + 3,5,7-trihydroxy-2-(4-hydroxy-3-methoxyphenyl)chromenium <=> UDP + Peonidin-3-glucoside (rxn44099)
2,3,5,7-tetrabromobenzofuro[3,2-b]pyrrole (cpd31403): formula C10H3Br4NO, charge 0, mass 472.756; SMILES Brc1cc(Br)c2oc3c(Br)c(Br)[nH]c3c2c1; InChIKey ICCCQEGUOIWMQK-UHFFFAOYSA-N; MetaCyc CPD-20586; reaction: pentabromopseudilin <=> H+ + HBr + 2,3,5,7-tetrabromobenzofuro[3,2-b]pyrrole (rxn41884)
(2Z,4Z)-2-chloro-3-hydroxyhexa-2,4-dienedioate (cpd31404): formula C6H3ClO5, charge -2, mass 190.54; SMILES O=C([O-])/C=C\C(O)=C(\Cl)C(=O)[O-]; InChIKey KHWHQPFTGLTZEN-NWJCXACMSA-L; MetaCyc CPD-19733; reaction: (2Z,4Z)-2-chloro-3-hydroxyhexa-2,4-dienedioate <=> 5-chloromaleylacetate (rxn45272)